MNXR122758: reaction in the MetaNetX namespace

Reaction: harmaline + a demethylated methyl acceptor = an alkane + harmalol
Not balanced or not checked.
Compounds:
- harmaline (MNXM4609; chebi:28172), C13H14N2O, charge 0, SMILES COC1=CC2=C(C=C1)C1=C(N2)C(C)=NCC1
- a demethylated methyl acceptor (MNXM96057; metacycM:Demethylated-methyl-acceptors), H4*, charge 0, SMILES [H][*]([H])([H])[H]
- an alkane (MNXM730253; chebi:18310), CH3*, charge 0, SMILES [*]C
- harmalol (MNXM8697; chebi:27943), C12H12N2O, charge 0, SMILES CC1=NCCC2=C1NC1=C2C=CC(O)=C1

The same reaction in each source database:
- MetaCyc RXN-9317: harmalol + a methylated methyl acceptor => harmaline + a demethylated methyl acceptor
